RHEA:68024: presqualene phosphate + H2O = presqualene alcohol + phosphate

Left side:
- presqualene phosphate [presqualene monophosphate(2−)]: CHEBI:176803; formula C30H49O4P, charge -2; SMILES CC(C)=CCC/C(C)=C/CC/C(C)=C/[C@H]1[C@H](COP(=O)([O-])[O-])[C@@]1(C)CC/C=C(\C)CCC=C(C)C
- H2O [water]: CHEBI:15377; formula H2O, charge 0; SMILES O
Right side:
- presqualene alcohol: CHEBI:176962; formula C30H50O, charge 0; SMILES CC(C)=CCC/C(C)=C/CC/C(C)=C/[C@H]1[C@H](CO)[C@@]1(C)CC/C=C(\C)CCC=C(C)C
- phosphate [hydrogenphosphate]: CHEBI:43474; formula HO4P, charge -2; SMILES O=P([O-])([O-])O
Reaction SMILES (left to right): CC(C)=CCC/C(C)=C/CC/C(C)=C/[C@H]1[C@H](COP(=O)([O-])[O-])[C@@]1(C)CC/C=C(\C)CCC=C(C)C.[H]O[H]>>CC(C)=CCC/C(C)=C/CC/C(C)=C/[C@H]1[C@H](CO)[C@@]1(C)CC/C=C(\C)CCC=C(C)C.O=P([O-])([O-])O
Status: approved, chemically balanced.

Enzymes curated in Swiss-Prot (5 proteins, 5 organisms):
- Bos taurus (Bovine): PLPP6, Polyisoprenoid diphosphate/phosphate phosphohydrolase PLPP6 (Q58DI5; physiological direction left-to-right; by similarity)
- Danio rerio (Zebrafish) (Brachydanio rerio): plpp6, Polyisoprenoid diphosphate/phosphate phosphohydrolase PLPP6 (Q5TZ07; physiological direction left-to-right; by similarity)
- Homo sapiens (Human): PLPP6, Polyisoprenoid diphosphate/phosphate phosphohydrolase PLPP6 (Q8IY26; physiological direction left-to-right; curator inference; PMID:20110354)
- Mus musculus (Mouse): Plpp6, Polyisoprenoid diphosphate/phosphate phosphohydrolase PLPP6 (Q9D4F2; physiological direction left-to-right; by similarity)
- Rattus norvegicus (Rat): Plpp6, Polyisoprenoid diphosphate/phosphate phosphohydrolase PLPP6 (Q66H88; physiological direction left-to-right; by similarity)

Literature: PMID:4399596, PMID:20110354
